Organism: Saccharomyces cerevisiae S288C
EC: 7.6.2.1
Location: Cell membrane; Multi-pass membrane protein
General function: Involved in nucleotide binding
Specific function: This magnesium-dependent enzyme catalyzes the hydrolysis of ATP coupled with the transport of phospholipids. Required for protein transport from Golgi to vacuoles

## Reactions
Adenosine triphosphate + water + PC(14:0/0:0) => ADP + phosphate + PC(14:0/0:0)
Adenosine triphosphate + water + PE(14:0/0:0) => ADP + phosphate + PE(14:0/0:0)
Adenosine triphosphate + water + Lyso-PS(14:0/0:0) => ADP + phosphate + Lyso-PS(14:0/0:0)
Lyso-PI(14:0/0:0) + Adenosine triphosphate + water => Lyso-PI(14:0/0:0) + ADP + phosphate
Lyso-PS(0:0/14:0) + Adenosine triphosphate + water => Lyso-PS(0:0/14:0) + ADP + phosphate
Adenosine triphosphate + water + Lyso-PI(0:0/14:0) => ADP + phosphate + Lyso-PI(0:0/14:0)

## Pathways
Lysolipid incorporation into ER (PW002532); Lysolipid incorporation into ER PC(10:0/10:0) (PW002780); Lysolipid incorporation into ER PC(14:0/14:0) (PW002783); Lysolipid incorporation into ER PC(16:0/16:0) (PW002784); Lysolipid incorporation into ER PC(16:1(11Z)/16:1(11Z)) (PW002786)

## Metabolites
Adenosine triphosphate; water; phosphate; ADP; PC(14:0/0:0); PE(14:0/0:0); Lyso-PI(0:0/14:0); Lyso-PS(0:0/14:0)

## Gene Ontology
Component: membrane; membrane part; intrinsic to membrane; integral to membrane; cell part
Function: hydrolase activity, acting on acid anhydrides, catalyzing transmembrane movement of substances; adenyl ribonucleotide binding; ATP binding; ion binding; cation binding; substrate-specific transporter activity; metal ion binding; lipid transporter activity; transporter activity; phospholipid transporter activity; transmembrane transporter activity; phospholipid-translocating ATPase activity; hydrolase activity; substrate-specific transmembrane transporter activity; ion transmembrane transporter activity; magnesium ion binding; binding; ATPase activity, coupled to transmembrane movement of ions; catalytic activity; nucleoside binding; ATPase activity, coupled to transmembrane movement of ions, phosphorylative mechanism; purine nucleoside binding; hydrolase activity, acting on acid anhydrides; adenyl nucleotide binding
Process: purine nucleoside triphosphate biosynthetic process; purine ribonucleoside triphosphate biosynthetic process; ATP biosynthetic process; nitrogen compound metabolic process; cellular nitrogen compound metabolic process; nucleobase, nucleoside, nucleotide and nucleic acid metabolic process; nucleobase, nucleoside and nucleotide metabolic process; establishment of localization; transport; lipid transport; nucleoside phosphate metabolic process; phospholipid transport; nucleotide metabolic process; purine nucleotide metabolic process; purine nucleotide biosynthetic process; metabolic process

## References
PMID 9169867, PMID 12221123, PMID 15665377, PMID 16847258, PMID 17330950, PMID 18407956

Protein: Probable phospholipid-transporting ATPase DNF2 (DNF2, YDR093W, UniProt Q12675)